# P-TEFb.1 complex

Organism: Homo sapiens
Source: CORUM
Cell line: HeLa nuclear extract
Purification: anti tag coimmunoprecipitation
Reference: PMID 9499409

Cyclin T activates CDK9 in the P-TEFb complex. P-TEFb works as a protein kinase that phosphorylates the C-terminal domain of the RNAPII largest subunit.

Subunits (2):
- CCNT1 (cyclin T1): Cyclin-T1
- CDK9 (cyclin dependent kinase 9): Cyclin-dependent kinase 9

Synonyms: transcription elongation factor b.1 complex
Functions: nucleus; DNA-templated transcription elongation; RNA polymerase II CTD heptapeptide repeat kinase activity; positive regulation of DNA-templated transcription
